Possible Homo sapiens genes, matched automatically to the figure's text: ACO2, ADH4, COX10, COX17, COX5A

Caption: The expression difference of metabolic genes between the GX stage and X stage in BSGX001 and XH7. a Glycolysis, the pentose phosphate pathway, tricarboxylic acid cycle, and glyoxylic acid cycle; b mitochondrial function genes, including the electron transport chain and oxidative phosphorylation. The data are presented as the log2 (fold change) of genes. Red and green represent up- and down-regulation, respectively
Paper: Disruption of the transcription factors Thi2p and Nrm1p alleviates the post-glucose effect on xylose utilization in Saccharomyces cerevisiae. Shan Wei, et al. Biotechnol Biofuels. 2018;11:112. PMC5901872, F2
Pathway figure: Expression difference of metabolic genes between the GX stage and X stage in BSGX001 and XH7
